Pathway figure: Metabolic insulin signaling pathway genes genotyped in the discovery cohort
Paper: Replication of Association of a Novel Insulin Receptor Gene Polymorphism with Polycystic Ovary Syndrome. Mark O. Goodarzi, et al. Fertil Steril. ;95(5):1736-1741.e11. PMC3062664, Figure 1
Candidate Homo sapiens genes, from OCR of the figure and alias matching: PTEN, IRS1, IRS2, CBL, PDK1, AKT1, FRAT1, FYN

Caption: Metabolic insulin signaling pathway genes genotyped in the discovery cohort. The protein products of the thirty nine genes that were genotyped in the discovery cohort are indicated. Names containing a slash indicate two isoforms encoded by two different genes. p = phosphate group. IP3 = phosphatidylinositol (3,4,5)-trisphosphate.
